GSTM3 (Homo sapiens): relations recorded in Comparative Toxicogenomics Database
Gene-to-gene relations here were derived automatically, often by joining two papers through a shared chemical. They need not mean that one gene acts on the other.

GSTM3 catalyses a step that follows the step catalysed by ABCC1 [PMID 9545290, 12485947, 12504668, 15498506, 15561710, 15845416 and 1 more]; ABCG2 [PMID 9545290, 20332504]; AKR7A2 [PMID 9545290, 22001351]; ATP7B [PMID 9545290, 24368744]; BMI1 [PMID 9545290, 21445297]; CXCL8 [PMID 9545290, 28238931]; CYP1A1 [PMID 9545290, 35395335]; CYP1A2 [PMID 9545290, 31102647]; CYP2C19 [PMID 9545290, 31102647]; CYP2D6 [PMID 9545290, 31102647]; CYP2E1 [PMID 9545290, 10573527]; CYP3A4 [PMID 9545290, 25451576, 27485346, 31102647]; CYP3A5 [PMID 9545290, 26302866]; EPO [PMID 9545290, 22013135]; GCLC [PMID 9545290, 12504668, 17724089, 18556457, 21728338, 21833590]; GCLM [PMID 9545290, 17724089, 32715377]; GSK3B [PMID 9545290, 25246272]; GSTA1 [PMID 9545290, 16890185]; GSTM1 [PMID 9545290, 21925487, 25420021]; HMOX1 [PMID 9545290, 15602829]; IL1B [PMID 9545290, 10802230]; INS [PMID 9545290, 26739624]; KLF4 [PMID 9545290, 21833590]; LDLR [PMID 8395980, 11841793, 12107554, 15247628]; MPO [PMID 9545290, 31288001].
GSTM3 catalyses a step that follows the step catalysed by MYC [PMID 9545290, 12226097]; NFE2L2 [PMID 9545290, 11287661, 19608619, 20124447, 22546375, 24211276 and 3 more]; NNMT [PMID 9545290, 31909875]; NQO1 [PMID 9545290, 19608619, 21034357]; PARK7 [PMID 9545290, 18331584]; PDGFRB [PMID 9545290, 29857117]; PON1 [PMID 9545290, 20079818]; PON3 [PMID 9545290, 20079818]; PTMA [PMID 9545290, 19442654]; RFK [PMID 9545290, 21308351]; SLC39A2 [PMID 9545290, 18385089]; SLCO1B1 [PMID 9545290, 16479312]; SNCA [PMID 9545290, 27026137, 27424009]; SOD2 [PMID 9545290, 15130278]; TGFB1 [PMID 9545290, 11260395, 14732287, 34769192]; TNF [PMID 9535218, 9545290, 10802230, 20626112, 27793764]; TP53 [PMID 9545290, 12967322]; TYR [PMID 9545290, 20685355].
GSTM3 catalyses a step that precedes the step catalysed by ABCC4 [PMID 10905636, 22155354, 27659809]; APP [PMID 10905636, 28721267]; CGA [PMID 10905636, 21251947, 25016925]; CYP4A11 [PMID 10905636, 23747687]; EGFR [PMID 10905636, 16213893]; F2 [PMID 10905636, 26385185]; GHRL [PMID 10905636, 18703674]; IL1B [PMID 10905636, 11882577, 12681956, 15180920, 17605605, 21878375 and 2 more]; IL4 [PMID 10905636, 19767084, 23688403]; PLA2G4A [PMID 10905636, 20850495]; PTGS2 [PMID 10905636, 18187276, 20850495, 21913898]; TNF [PMID 10905636, 16784723, 17192516, 18549505, 21334316, 32613688].
GSTM3 changes the state of ATF1 [PMID 10905636, 12164941]; ATF3 [PMID 10905636, 30409902]; BAX [PMID 10905636]; CASP3 [PMID 10905636, 25094029]; CASP9 [PMID 10905636, 25094029]; CCL2 [PMID 10905636, 21913898]; CCL3 [PMID 10905636, 21913898]; CCL4 [PMID 10905636, 21913898]; CREB1 [PMID 10905636, 12164941]; CXCL10 [PMID 10905636, 21913898]; CXCL8 [PMID 10905636, 17709599, 18832182, 21533553, 23526216]; CYP19A1 [PMID 10905636, 19001523, 20351196, 30409902]; DDIT3 [PMID 10905636, 17709599]; EP300 [PMID 10905636, 30409902]; ESRRA [PMID 10905636, 20351196]; HIF1A [PMID 10905636, 30409902]; HPGD [PMID 10905636, 25526675]; IL12A [PMID 10905636, 11369638]; IL12B [PMID 10905636, 11369638]; IL13 [PMID 10905636, 15788148]; IL4 [PMID 10905636, 15788148]; IL5 [PMID 10905636, 15788148]; IL6 [PMID 10905636, 15379866, 20388727, 21533553, 21803157]; MMP9 [PMID 10905636, 19880272]; NR2F2 [PMID 10905636, 19001523].
GSTM3 changes the state of NR5A1 [PMID 10905636, 19001523]; PARP1 [PMID 10905636, 19289254]; PTGDR [PMID 9579725, 10905636, 27636113]; PTGER1 [PMID 10905636, 20335389]; PTGER2 [PMID 10905636, 27636113, 30102254]; PTGER3 [PMID 10905636, 17242161, 30102254]; PTGS2 [PMID 10905636, 12164941]; PTK2 [PMID 10905636, 12837940, 16396944]; SIRT1 [PMID 10905636, 30409902]; STAR [PMID 10905636, 19001523]; TNF [PMID 10905636, 15379866, 20388727, 21803157, 21913898, 25866079]; TP53 [PMID 10905636, 18446786]; VEGFA [PMID 10905636, 18832182]; WT1 [PMID 10905636, 19001523].
GSTM3 controls consumption of 1-chloro-2,4-dinitrobenzene [PMID 3169012, 8182750, 8203914, 8331657, 8431482, 9545290 and 18 more]; carmustine [PMID 8395980, 11841793, 15247628]; cumene hydroperoxide [PMID 15247628]; glutathione [PMID 9545290]; mefenamic acid [PMID 25372302]; non-2-enal [PMID 15247628]; prostaglandin H2 [PMID 10905636].
GSTM3 controls production of prostaglandin E2 [PMID 10905636]; prostaglandins E [PMID 10905636].
GSTM3 has its expression controlled by FGF2 [PMID 37664457]; INS [PMID 28628672]; NOG [PMID 27188386]; NQO1 [PMID 21034357]; TGFB1 [PMID 20864298].
GSTM3 has its state changed by AQP7 [PMID 11972053, 32406909]; AQP9 [PMID 11972053, 19341753, 32406909]; AS3MT [PMID 28537708, 32406909]; CTSL [PMID 23968587, 32406909]; GSTO1 [PMID 16930657, 32406909]; OGA; PNP [PMID 12928150, 19248796, 32406909]; SLCO1B1 [PMID 16479312, 32406909].
GSTM3 is affected by 17beta-estradiol [PMID 11331657]; 2,3,7,8-tetrachlorodibenzodioxine [PMID 16039398, 19465110]; 2,4,6-tribromophenol [PMID 31675489]; 2,4-dibromophenyl 2,4,6-tribromophenyl ether [PMID 31675489]; 2,6-dichloroindophenol [PMID 21034357]; 3,3',5,5'-tetrabromobisphenol A [PMID 31675489]; 3-isobutyl-1-methyl-7H-xanthine [PMID 28628672]; 5-aza-2'-deoxycytidine [PMID 18664505]; Arsenic [PMID 19945496, 25304211]; Arsenic Trioxide [PMID 22521957]; Bisphenol B [PMID 34186270]; CGP 52608 [PMID 28238834]; Copper [PMID 30911355]; D-penicillamine [PMID 22843330]; Glyphosate [PMID 37047296]; L-methionine [PMID 17116298, 22138271]; Lactic Acid [PMID 30851411]; S-(1,2-dichlorovinyl)-L-cysteine [PMID 35811015]; aldehyde [PMID 25014914]; all-trans-retinoic acid [PMID 21934132]; alpha-Zearalanol [PMID 11331657]; aristolochic acid A [PMID 33212167]; arsenite(3-) [PMID 32406909]; asbestos [PMID 7614465]; benzo[a]pyrene [PMID 20064835, 21569818, 21964900, 22138271, 27901495, 32417428].
GSTM3 is affected by bis(2-ethylhexyl) phthalate [PMID 31163220]; bisphenol A [PMID 37567409]; bisphenol F [PMID 28628672]; butanal [PMID 26079696]; cadmium atom [PMID 24376830]; cadmium dichloride [PMID 24527689]; carbonyl cyanide p-trifluoromethoxyphenylhydrazone [PMID 16039398]; chelator [PMID 30911355]; chlorpyrifos [PMID 17452286, 33011216]; cisplatin [PMID 27594783]; coumarin [PMID 35688186]; cyclosporin A [PMID 19770486, 25562108, 27989131]; cylindrospermopsin [PMID 23726867]; dexamethasone [PMID 28628672]; diazinon [PMID 22964155]; dicrotophos [PMID 28302478]; diethylstilbestrol [PMID 11331657]; dimethylarsinous acid [PMID 20886546]; dinophysistoxin 1 [PMID 28939011]; disodium selenite [PMID 24383545]; dorsomorphin [PMID 27188386]; doxorubicin [PMID 29803840]; emodin [PMID 16045814]; enzyme inhibitor [PMID 23301498]; graphite [PMID 22157353].
GSTM3 is affected by homocysteine [PMID 17116298]; indometacin [PMID 28628672]; ivermectin [PMID 32959892]; lipopolysaccharide [PMID 35811015]; medroxyprogesterone acetate [PMID 18497975]; methylarsonous acid [PMID 20886546, 22108045]; nickel atom [PMID 14575637, 19440498, 24768652, 25583101]; ochratoxin A [PMID 29098329, 32905824]; okadaic acid [PMID 28939011]; ozone [PMID 23033980]; paraquat [PMID 16128001, 20883675, 32680482]; pentanal [PMID 26079696]; perfluorodecanoic acid [PMID 35337807]; perfluorohexanesulfonic acid [PMID 28558994, 35337807]; perfluorononanoic acid [PMID 28558994, 35337807]; perfluorooctane-1-sulfonic acid [PMID 20936131, 25949234, 32979393, 35337807]; perfluorooctanesulfonamide [PMID 35337807]; perfluorooctanoic acid [PMID 18281256, 20118188, 28558994, 30711707, 32822737, 35337807 and 1 more]; perfluoroundecanoic acid [PMID 35337807]; picoxystrobin [PMID 33512557]; propanal [PMID 26079696]; rotenone [PMID 33512557]; silicon dioxide [PMID 25895662]; silver molecular entity [PMID 29703973]; sodium arsenite [PMID 20886546, 29301061, 34032870, 37682722].
GSTM3 is affected by sunitinib [PMID 31533062]; temozolomide [PMID 31758290]; tetracycline [PMID 11807801]; trichostatin A [PMID 14575637, 24935251]; troglitazone [PMID 19631733]; valproic acid [PMID 23179753, 24383497, 24935251, 26272509, 27188386]; zinc pyrithione [PMID 21424779].
GSTM3 is in a complex with G3BP1; RORA.